MNXR165495: trimethylamine dehydrogenase

Reaction: oxidized [electron-transfer flavoprotein] (MNXM1090203) + trimethylamine (MNXM1094294) + H2O (WATER) = reduced [electron-transfer flavoprotein] (MNXM1090204) + formaldehyde (MNXM1364673) + dimethylamine (MNXM796)
Not balanced or not checked.
EC numbers: 1.5.8.2 (trimethylamine dehydrogenase)

The same reaction in each source database:
- Rhea 11864: trimethylamine + oxidized [electron-transfer flavoprotein] + H2O + H(+) = dimethylamine + reduced [electron-transfer flavoprotein] + formaldehyde
